umbralisib
Type: synthetic organic, approved drug

Targets:
1. casein kinase 1 epsilon [CSNK1E] (inhibitor, inhibition; pEC50 5.2; human; PMID 27784673)
2. phosphatidylinositol-4,5-bisphosphate 3-kinase catalytic subunit delta [PIK3CD] (inhibitor, inhibition, selective; pIC50 7.9; human)